Dermatan (cpd11678) in ModelSEED biochemistry

formula C14H17NO11R5, charge -1, mass 1000.0

Synonyms: Chondroitin sulfate B; Dermatan sulfate; beta-Heparin

KEGG C00426, G04990, G13022

Formed in:
- Chondroitin <=> 3 H+ + Dermatan (rxn06590, EC 5.1.3.19)
Consumed in:
- 3-phosphoadenylylsulfate + 2 H+ + Dermatan <=> Adenosine 3-5-bisphosphate + Dermatan 6'-sulfate (rxn07228, EC 2.8.2.33)